MNXR118197: mycophenolate mofetil esterase

Reaction: H(+) (MNXM1) + mycophenolate (MNXM740028) + 2-(morpholin-4-yl)ethanol (MNXM97647) = mycophenolate mofetil (MNXM732157) + H2O (WATER)
Mass and charge balanced.
Compounds:
- H(+) (MNXM1; mnx:PROTON), H, charge 1, SMILES [H+]
- mycophenolate (MNXM740028; chebi:62932), C17H19O6, charge -1, SMILES COC1=C(C/C=C(\C)CCC(=O)[O-])C(O)=C2C(=O)OCC2=C1C
- 2-(morpholin-4-yl)ethanol (MNXM97647; chebi:67144), C6H13NO2, charge 0, SMILES OCCN1CCOCC1
- mycophenolate mofetil (MNXM732157; chebi:8764), C23H31NO7, charge 0, SMILES COC1=C(C/C=C(\C)CCC(=O)OCCN2CCOCC2)C(O)=C2C(=O)OCC2=C1C
- H2O (WATER; mnx:WATER), H2O, charge 0, SMILES [H]O[H]
EC numbers: 3.1.1

The same reaction in each source database:
- MetaCyc RXN-13606 (mycophenolate mofetil esterase): mycophenolate mofetil + H2O => mycophenolate + 2-morpholinoethanol + H+
- ModelSEED rxn43730 (mycophenolate mofetil esterase): H2O + RS 61443 = Mycophenolate + 2-(morpholin-4-yl)ethan-1-ol
